Automatic matches of the figure's words to Homo sapiens gene names (unchecked): LZTR1, IL6, IRF3, TOE1, SOCS3, ADAR, IRF9, PML, IFNG, CUTA, CASP9

Caption: Differentially expressed genes (red) in the neonatal respiratory distress syndrome group compared with the control group in the influenza A pathway. SOCS3, suppressor of cytokine signaling 3; MHCII, major histocompatibility complex II; p38, mitogen-activated protein kinase 14.
Paper: Messenger RNA sequencing reveals similar mechanisms between neonatal and acute respiratory distress syndrome. Hua Mei, et al. Mol Med Rep. 2018 Jan;17(1):59-70. PMC5780146, Figure 6
Pathway figure: Differentially expressed genes (red) in the neonatal respiratory distress syndrome group compared with the control group in the influenza A pathway
